A KEGG module

Reaction steps:
1. Malonyl-CoA => Norsolorinic acid anthrone. 7 Malonyl-CoA + Hexanoyl-[acp] <=> 7 CoA + Norsolorinic acid anthrone + Acyl-carrier protein + 7 CO2 + 2 H2O (R10239, EC 2.3.1.221); catalysed by noranthrone synthase (PKSA, K15316).
2. Norsolorinic acid anthrone => Norsolorinic acid. Norsolorinic acid anthrone + Oxygen <=> Norsolorinic acid + H2O (R10224, EC 1.13.12.20); catalysed by noranthrone monooxygenase (HYPC, K17643).
3. Norsolorinic acid => (1'S)-Averantin. (1'S)-Averantin + NADP+ <=> Norsolorinic acid + NADPH + H+ (R10309, EC 1.1.1.349); catalysed by norsolorinic acid ketoreductase (AFLD, NOR-1, K17644).
4. (1'S)-Averantin => (1'S,5'S)-5'-Hydroxyaverantin. (1'S)-Averantin + [Reduced NADPH---hemoprotein reductase] + Oxygen <=> (1'S,5'S)-5'-Hydroxyaverantin + [Oxidized NADPH---hemoprotein reductase] + H2O (R10317, EC 1.14.14.116, 1.14.13.174); catalysed by averantin hydroxylase (AVNA, CYP60A1, K17645).
5. (1'S,5'S)-5'-Hydroxyaverantin => 5'-Oxoaverantin. (1'S,5'S)-5'-Hydroxyaverantin + NAD+ <=> 5'-Oxoaverantin + NADH + H+ (R10310, EC 1.1.1.352); catalysed by 5'-hydroxyaverantin dehydrogenase (ADHA, K17652).
6. From the product of step 3: (1'S)-Averantin => (1'S,5'R)-5'-Hydroxyaverantin. (1'S)-Averantin + [Reduced NADPH---hemoprotein reductase] + Oxygen <=> (1'S,5'R)-5'-Hydroxyaverantin + [Oxidized NADPH---hemoprotein reductase] + H2O (R10318, EC 1.14.14.116, 1.14.13.174); catalysed by averantin hydroxylase (AVNA, CYP60A1, K17645).
7. (1'S,5'R)-5'-Hydroxyaverantin => 5'-Oxoaverantin. (1'S,5'R)-5'-Hydroxyaverantin + NAD+ <=> 5'-Oxoaverantin + NADH + H+ (R10311, EC 1.1.1.352); catalysed by 5'-hydroxyaverantin dehydrogenase (ADHA, K17652).
8. 5'-Oxoaverantin => (1'S,5'S)-Averufin. 5'-Oxoaverantin <=> (1'S,5'S)-Averufin + H2O (R10475, EC 4.2.1.142); catalysed by 5'-oxoaverantin cyclase / versicolorin B synthase (VBS, K17646).
9. (1'S,5'S)-Averufin => 1'-Hydroxyversicolorone. (1'S,5'S)-Averufin + NADPH + H+ + Oxygen <=> 1'-Hydroxyversicolorone + NADP+ + H2O (R10476); catalysed by averufin monooxygenase (STCB, CYP62A1, K24440).
10. 1'-Hydroxyversicolorone => Versiconal hemiacetal acetate. 1'-Hydroxyversicolorone + NADPH + H+ + Oxygen <=> Versiconal hemiacetal acetate + NADP+ + H2O (R10477); catalysed by hydroxyversicolorone monooxygenase (STCW, K24855).
11. Versiconal hemiacetal acetate => Versiconal. Versiconal hemiacetal acetate + H2O <=> Versiconal + Acetate (R10401, EC 3.1.1.94); catalysed by versiconal hemiacetal acetate esterase (ESTA, K17648).
12. Versiconal => Versicolorin B. Versiconal <=> Versicolorin B + H2O (R10402, EC 4.2.1.143); catalysed by 5'-oxoaverantin cyclase / versicolorin B synthase (VBS, K17646).
13. Versicolorin B => Versicolorin A. Versicolorin B + Oxygen + NADPH + H+ <=> Versicolorin A + NADP+ + 2 H2O (R10479); catalysed by versicolorin B desaturase (STCL, CYP60B1, K24439).
14. Versicolorin A => 6-Demethylsterigmatocystin. Versicolorin A <=> 6-Demethylsterigmatocystin (R10481); catalysed by sterigmatocystin biosynthesis cytochrome P450 monooxygenase (AFLN, STCS, K24438), NADPH-dependent reductase (AFLM, K24856), oxidoreductase AflX (AFLX, K24857), oxidoreductase AflY (AFLY, K24858).
15. 6-Demethylsterigmatocystin => Sterigmatocystin. S-Adenosyl-L-methionine + 6-Demethylsterigmatocystin <=> S-Adenosyl-L-homocysteine + Sterigmatocystin (R03112, EC 2.1.1.109); catalysed by demethylsterigmatocystin 6-O-methyltransferase (OMTB, dmtA, K17649).
16. Sterigmatocystin => O-Methylsterigmatocystin. S-Adenosyl-L-methionine + Sterigmatocystin <=> S-Adenosyl-L-homocysteine + O-Methylsterigmatocystin (R03111, EC 2.1.1.110); catalysed by sterigmatocystin 8-O-methyltransferase (OMTA, K17650).
17. O-Methylsterigmatocystin => Aflatoxin B1. O-Methylsterigmatocystin + 2 [Reduced NADPH---hemoprotein reductase] + 2 Oxygen <=> Aflatoxin B1 + 2 [Oxidized NADPH---hemoprotein reductase] + H2O + Methanol + CO2 (R10319, EC 1.14.14.117, 1.14.13.175); catalysed by aflatoxin B synthase (ORDA, CYP64A, K17651).

Required orthologs, block by block:
1. noranthrone synthase (PKSA, K15316)
2. noranthrone monooxygenase (HYPC, K17643)
3. norsolorinic acid ketoreductase (AFLD, NOR-1, K17644)
4. averantin hydroxylase (AVNA, CYP60A1, K17645)
5. 5'-hydroxyaverantin dehydrogenase (ADHA, K17652)
6. 5'-oxoaverantin cyclase / versicolorin B synthase (VBS, K17646)
7. averufin monooxygenase (STCB, CYP62A1, K24440)
8. hydroxyversicolorone monooxygenase (STCW, K24855)
9. versiconal hemiacetal acetate esterase (ESTA, K17648)
10. versicolorin B desaturase (STCL, CYP60B1, K24439)
11. complex of NADPH-dependent reductase (AFLM, K24856) + sterigmatocystin biosynthesis cytochrome P450 monooxygenase (AFLN, STCS, K24438) + oxidoreductase AflX (AFLX, K24857) + oxidoreductase AflY (AFLY, K24858)
12. demethylsterigmatocystin 6-O-methyltransferase (OMTB, dmtA, K17649)
13. sterigmatocystin 8-O-methyltransferase (OMTA, K17650)
14. aflatoxin B synthase (ORDA, CYP64A, K17651)

Logical definition:
K15316 K17643 K17644 K17645 K17652 K17646 K24440 K24855 K17648 K24439 K24856+K24438+K24857+K24858 K17649 K17650 K17651

Organisms with the complete set:
- 1 genomes: Fungi 1
- Including Aspergillus flavus

Name of this module: Aflatoxin biosynthesis, malonyl-CoA => aflatoxin B1
KEGG module M00937
Class: Pathway modules > Biosynthesis of other secondary metabolites > Biosynthesis of other fungal compounds

Pathways:
- Aflatoxin biosynthesis (map00254)
- Metabolic pathways (map01100)
- Biosynthesis of secondary metabolites (map01110)

References:
- Yu J et al. Clustered pathway genes in aflatoxin biosynthesis. Appl Environ Microbiol 70:1253-62 (2004) doi:10.1128/AEM.70.3.1253-1262.2004
